# UDP-D-galactose + alpha-Glc-DAG <=> UDP + GalGlc-DAG
KEGG reaction R12903

[Equation]
UDP-D-galactose + alpha-Glc-DAG <=> UDP + GalGlc-DAG

[Pathways]
- Teichoic acid biosynthesis (map00552)

[Enzymes]
- (EC 2.4.1.-)

[Orthologs]
- 1,2-diacylglycerol-3-alpha-glucose alpha-1,2-galactosyltransferase (cpoA, K13678)

[Comment]
- Same as: R10865
